ATPSCKMT (Homo sapiens): relations recorded in Comparative Toxicogenomics Database

ATPSCKMT is affected by 2,2',4,4'-Tetrabromodiphenyl ether [PMID 19095052]; Copper [PMID 20971185]; N(alpha)-methyl-L-tryptophan [PMID 31054353]; acrylamide [PMID 32763439]; all-trans-retinoic acid [PMID 33167477]; benzo[a]pyrene diol epoxide I [PMID 20018196]; carbamazepine [PMID 25979313]; cisplatin [PMID 27392435]; copper(II) sulfate [PMID 19549813]; cyclosporin A [PMID 25562108]; hydrogen peroxide [PMID 20044591]; leflunomide [PMID 28988120]; methylmercury chloride [PMID 27188386]; niclosamide [PMID 36318118]; sunitinib [PMID 31533062]; valproic acid [PMID 23179753, 25979313, 27188386].